Pathway figure: Lactate metabolism in human health and disease
Paper: Lactate metabolism in human health and disease. Xiaolu Li, et al. Signal Transduct Target Ther. 2022;7:305. PMC9434547, F1
Candidate Homo sapiens genes, from OCR of the figure and alias matching: YTHDF2, ECT, ARG1

Caption: Lactate metabolism and lactylation in cells. In the cytoplasm, lactate is transported into cells by MCTs and is produced from glycolysis or glutamine decomposition. The catabolism of lactate in cells occurs through two pathways. In one pathway, lactate is oxidized to pyruvate, which enters mitochondria and is metabolized through the tricarboxylic acid cycle. In the other pathway, lactate is converted to glucose through gluconeogenesis. Lactate can be converted into lactyl-CoA and is involved in the lactylation of histones and nonhistone proteins. LDH lactate dehydrogenase; PDH pyruvate dehydrogenase; GLUD glutamate dehydrogenase; HDACs Histone Deacetylases. (Figure was created with Biorender.com.)
